Candidate Homo sapiens genes, from OCR of the figure and alias matching: SLC8A3, FLCN, DISP2, NFYB, YWHAE, TOM1, VPS41, PEG10, CDKN2A, HNF4A, CNOT3, RPS27A, CDC123, INVS, GPR132, DNAJB12, KCNJ11

Caption: Cell cycle, cellular growth and proliferation pathways detected by ingenuity pathways analysis. Forty-one miRNA target SNPs with individual genotype data were assessed, 12 miRNA SNP-related genes were detected in the pathway with tumour necrosis factor (TNF) and cyclin-dependant kinase inhibitor (CDKN) centrally located in the molecular network.
Paper: Evaluation of polymorphisms in predicted target sites for micro RNAs differentially expressed in endometriosis. Zhen Zhen Zhao, et al. Mol Hum Reprod. 2011 Feb;17(2):92-103. PMC3023296, F3
Pathway figure: Cell cycle, cellular growth and proliferation pathways detected by ingenuity pathways analysis
